Glycan: (Gal)1 (Glc)1 (P)1
KEGG glycan G12477

## Properties
- Mass: 422.3
- Composition: (Gal)1 (Glc)1 (P)1

## Cross-references
- CCSD
- GlyTouCan: G71692VA
- JCGGDB: JCGG-STR016045
